SRSF4 (serine/arginine-rich splicing factor 4)
Signalling relations curated in SPIKE. Organism: Homo sapiens.

- Member of: Spliceosomal A Complex (complex); Ligated exon containing complex (complex); 3' end cleaved, ligated exon containing complex (complex); Spliceosomal active C complex with lariat containi (complex)
- Upstream: ATM regulates (effect not stated) SRSF4 by phosphorylation. Shelly
- Interacts with: SRSF6 (IP) [PMID 16189514]; RNPS1 (Y2H) [PMID 17145710]; SF3A2 [PMID 17332742]; YWHAG (Y2H) [PMID 17145710]; HAP1 (IP) [PMID 16169070, 16713569]; FUS (IP) [PMID 16713569]; SCAF11 (IP) [PMID 16713569]